TLC domain-containing protein 3
KEGG ortholog K26600
Symbol: TLCD3

Genes in model organisms
Homo sapiens (human): TLCD3A, TLCD3B
Drosophila melanogaster (fruit fly): CG17841
